RBMY1A1 (Homo sapiens): relations recorded in Comparative Toxicogenomics Database

RBMY1A1 is affected by aflatoxin B1 [PMID 27153756]; temozolomide [PMID 31758290].